# Clidinium Drug Metabolism Action Pathway (SMP0143212, PW144880)

Organism: Homo sapiens
Category: Drug Action

## Compounds and other labels in the diagram
Clidinium